Organism: Desulforamulus reducens (strain ATCC BAA-1160 / DSM 100696 / MI-1) (Desulfotomaculum reducens)

Member: 7-cyano-7-deazaguanine synthase, gene queC (Dred_1755), UniProt A4J5C7, EC 6.3.4.20
  7-carboxy-7-carbaguanine + NH4(+) + 2 ATP => 7-cyano-7-carbaguanine + 2 AMP + 2 diphosphate + 2 H(+) [RHEA:27982]
  7-carboxy-7-carbaguanine + ATP + H(+) => 7-carboxyadenylyl-7-carbaguanine + diphosphate [RHEA:85175]
  7-carboxyadenylyl-7-carbaguanine + NH4(+) => 7-amido-7-carbaguanine + AMP + 2 H(+) [RHEA:85179]
  7-amido-7-carbaguanine + ATP => 7-iminomethyladenylyl-7-carbaguanine + diphosphate [RHEA:85183]
  7-iminomethyladenylyl-7-carbaguanine => 7-cyano-7-carbaguanine + AMP + H(+) [RHEA:85187]
  Cofactors: Zn(2+)
  Function: Catalyzes the ATP-dependent conversion of 7-carboxy-7-deazaguanine (CDG) to 7-cyano-7-deazaguanine (preQ(0)).
  Evidence for the pathway: by sequence model

Pathway: 7-cyano-7-deazaguanine biosynthesis (purine metabolism) in Desulforamulus reducens (strain ATCC BAA-1160 / DSM 100696 / MI-1) (Desulfotomaculum reducens).
